heterotrimeric G-protein GTPase
Rhea reaction RHEA:19669 (part 3 of 11)

Enzyme classification: EC 3.6.5.1, heterotrimeric G-protein GTPase; EC 3.6.5.n1, elongation factor 4; EC 3.6.5.2, small monomeric GTPase; EC 3.6.5.3, protein-synthesizing GTPase; EC 3.6.5.4, signal-recognition-particle GTPase; EC 3.6.5.5, dynamin GTPase; EC 3.6.5.6, tubulin GTPase
Equation: GTP + H2O = GDP + phosphate + H(+)
Participants:
- GTP [GTP(4−)]: CHEBI:37565; formula C10H12N5O14P3, charge -4; SMILES Nc1nc2c(ncn2[C@@H]2O[C@H](COP(=O)([O-])OP(=O)([O-])OP(=O)([O-])[O-])[C@@H](O)[C@H]2O)c(=O)[nH]1
- H2O [water]: CHEBI:15377; formula H2O, charge 0; SMILES O
- GDP [GDP(3−)]: CHEBI:58189; formula C10H12N5O11P2, charge -3; SMILES Nc1nc2c(ncn2[C@@H]2O[C@H](COP(=O)([O-])OP(=O)([O-])[O-])[C@@H](O)[C@H]2O)c(=O)[nH]1
- phosphate [hydrogenphosphate]: CHEBI:43474; formula HO4P, charge -2; SMILES O=P([O-])([O-])O
- H(+) [hydron]: CHEBI:15378; formula H, charge 1; SMILES [H+]
Reaction SMILES (left to right): NC1=NC2=C(N=CN2[C@@H]2O[C@H](COP(=O)([O-])OP(=O)([O-])OP(=O)([O-])[O-])[C@@H](O)[C@H]2O)C(=O)N1.[H]O[H]>>NC1=NC2=C(N=CN2[C@@H]2O[C@H](COP(=O)([O-])OP(=O)([O-])[O-])[C@@H](O)[C@H]2O)C(=O)N1.O=P([O-])([O-])O.[H+]
Status: approved, chemically balanced.
Gene Ontology function: GO:0003924 GTPase activity
Cross-references: Reactome R-HSA-8851494.6; EcoCyc RXN0-5462; MetaCyc RXN0-5462; KEGG R00335
Comment: RHEA:19669 part of RHEA:64904 RHEA:19669 part of RHEA:83279
Specific form of: a ribonucleoside 5'-triphosphate + H2O = a ribonucleoside 5'-diphosphate + phosphate + H(+) (RHEA:23680)

- Mus musculus (Mouse): Gbp6, Guanylate-binding protein 6 (A0A0G2JDV3; by similarity); Irgm2, Immunity-related GTPase family M protein 2 (A0A140LIF8; physiological direction left-to-right; experimental; PMID:34078740); Gbp4, Guanylate-binding protein 4 (A4UUI3; by similarity); Gnai1, Guanine nucleotide-binding protein G(i) subunit alpha-1 (B2RSH2; physiological direction left-to-right; by similarity); Rabl2, Rab-like protein 2A (E9Q9D5; physiological direction left-to-right; by similarity); Gtpbp1, GTP-binding protein 1 (O08582; physiological direction left-to-right; by similarity); Mras, Ras-related protein M-Ras (O08989); Rab33b, Ras-related protein Rab-33B (O35963; physiological direction left-to-right; experimental; PMID:16855591); Entpd2, Ectonucleoside triphosphate diphosphohydrolase 2 (O55026; physiological direction left-to-right; by similarity); Tuba1b, Tubulin alpha-1B chain (P05213; physiological direction left-to-right; by similarity); Tuba3a, Tubulin alpha-3 chain (P05214; physiological direction left-to-right; by similarity); Nras, GTPase NRas (P08556; by similarity); Gnai2, Guanine nucleotide-binding protein G(i) subunit alpha-2 (P08752; physiological direction left-to-right; by similarity); Eef1a1, Elongation factor 1-alpha 1 (P10126; physiological direction left-to-right; by similarity); Rras, Ras-related protein R-Ras (P10833; physiological direction left-to-right; by similarity); Srp54, Signal recognition particle subunit SRP54 (P14576; physiological direction left-to-right; by similarity); Gnao1, Guanine nucleotide-binding protein G(o) subunit alpha (P18872; physiological direction left-to-right; experimental; PMID:10926822); Gnat1, Guanine nucleotide-binding protein G(t) subunit alpha-1 (P20612; physiological direction left-to-right; by similarity); Gna11, Guanine nucleotide-binding protein subunit alpha-11 (P21278; physiological direction left-to-right; by similarity); Gnaq, Guanine nucleotide-binding protein G(q) subunit alpha (P21279; physiological direction left-to-right; experimental; PMID:20966218); Drg1, Developmentally-regulated GTP-binding protein 1 (P32233; by similarity); Kras, GTPase KRas (P32883; by similarity); Rab3d, Ras-related protein Rab-3D (P35276; physiological direction left-to-right; by similarity); Rab5c, Ras-related protein Rab-5C (P35278; physiological direction left-to-right; by similarity); Rab6a, Ras-related protein Rab-6A (P35279; physiological direction left-to-right; by similarity); Rab21, Ras-related protein Rab-21 (P35282; physiological direction left-to-right; by similarity); Rab12, Ras-related protein Rab-12 (P35283; physiological direction left-to-right; by similarity); Rab22a, Ras-related protein Rab-22A (P35285; physiological direction left-to-right; by similarity); Rab23, Ras-related protein Rab-23 (P35288; physiological direction left-to-right; by similarity); Rab24, Ras-related protein Rab-24 (P35290; physiological direction left-to-right; experimental; PMID:10660536); Rab17, Ras-related protein Rab-17 (P35292; physiological direction left-to-right; by similarity); Rab18, Ras-related protein Rab-18 (P35293; physiological direction left-to-right; by similarity); Rab19, Ras-related protein Rab-19 (P35294; physiological direction left-to-right; by similarity); Rab20, Ras-related protein Rab-20 (P35295; physiological direction left-to-right; by similarity); Sar1a, Small COPII coat GTPase SAR1A (P36536; physiological direction left-to-right; by similarity); Dnm1, Dynamin-1 (P39053; physiological direction left-to-right; experimental; PMID:19781630); Dnm2, Dynamin-2 (P39054; physiological direction left-to-right; by similarity); Rab11b, Ras-related protein Rab-11B (P46638; physiological direction left-to-right; experimental; PMID:10942597); Gnat2, Guanine nucleotide-binding protein G(t) subunit alpha-2 (P50149; physiological direction left-to-right; by similarity); Rab7a, Ras-related protein Rab-7a (P51150; physiological direction left-to-right; experimental; PMID:16855591); Rab2a, Ras-related protein Rab-2A (P53994; physiological direction left-to-right; curator inference; PMID:34714330); Rab8a, Ras-related protein Rab-8A (P55258; physiological direction left-to-right; curator inference; PMID:16541104); Entpd1, Ectonucleoside triphosphate diphosphohydrolase 1 (P55772; physiological direction left-to-right; by similarity); Rab4a, Ras-related protein Rab-4A (P56371; physiological direction left-to-right; by similarity); Eef2, Elongation factor 2 (P58252; physiological direction left-to-right; by similarity); Opa1, Dynamin-like GTPase OPA1, mitochondrial (P58281; experimental; PMID:28636943); Rab2b, Ras-related protein Rab-2B (P59279; physiological direction left-to-right; curator inference; PMID:28930687); Rac3, Ras-related C3 botulinum toxin substrate 3 (P60764; physiological direction left-to-right; by similarity); Cdc42, Cell division control protein 42 homolog (P60766; physiological direction left-to-right; experimental; PMID:24352656, PMID:26969129); Rab5b, Ras-related protein Rab-5B (P61021; physiological direction left-to-right; by similarity); Rab10, Ras-related protein Rab-10 (P61027; physiological direction left-to-right; by similarity); Rab8b, Ras-related protein Rab-8B (P61028; physiological direction left-to-right; by similarity); Abce1, ATP-binding cassette sub-family E member 1 (P61222; by similarity); Rap2b, Ras-related protein Rap-2b (P61226; by similarity); Rab6b, Ras-related protein Rab-6B (P61294; physiological direction left-to-right; by similarity); Rnd3, Rho-related GTP-binding protein RhoE (P61588; physiological direction left-to-right; by similarity); Rras2, Ras-related protein R-Ras2 (P62071; physiological direction left-to-right; by similarity); Arf6, ADP-ribosylation factor 6 (P62331; physiological direction left-to-right; by similarity); Rab11a, Ras-related protein Rab-11A (P62492; physiological direction left-to-right; by similarity); Eef1a2, Elongation factor 1-alpha 2 (P62631; physiological direction left-to-right; by similarity); Rhob, Rho-related GTP-binding protein RhoB (P62746; physiological direction left-to-right; by similarity); Rab1a, Ras-related protein Rab-1A (P62821; physiological direction left-to-right; by similarity); Rab3c, Ras-related protein Rab-3C (P62823; physiological direction left-to-right; by similarity); Ran, GTP-binding nuclear protein Ran (P62827; physiological direction left-to-right; by similarity); Rap1a, Ras-related protein Rap-1A (P62835; by similarity); Rac1, Ras-related C3 botulinum toxin substrate 1 (P63001; physiological direction left-to-right; experimental; PMID:24352656, PMID:26969129); Rab3a, Ras-related protein Rab-3A (P63011; physiological direction left-to-right; by similarity); Gnas, Guanine nucleotide-binding protein G(s) subunit alpha isoforms short (P63094; physiological direction left-to-right; experimental; PMID:21467038); Rala, Ras-related protein Ral-A (P63321; physiological direction left-to-right; by similarity); Tuba4a, Tubulin alpha-4A chain (P68368; physiological direction left-to-right; by similarity); Tuba1a, Tubulin alpha-1A chain (P68369; physiological direction left-to-right; by similarity); Tuba1c, Tubulin alpha-1C chain (P68373; physiological direction left-to-right; by similarity); Rit2, GTP-binding protein Rit2 (P70425; experimental; PMID:10545207); Rit1, GTP-binding protein Rit1 (P70426; by similarity); Arf1, ADP-ribosylation factor 1 (P84078; by similarity); Rhog, Rho-related GTP-binding protein RhoG (P84096; physiological direction left-to-right; by similarity); Rhod, Rho-related GTP-binding protein RhoD (P97348; physiological direction left-to-right; by similarity); Rab33a, Ras-related protein Rab-33A (P97950; physiological direction left-to-right; by similarity); Gbp1, Guanylate-binding protein 1 (Q01514; experimental; PMID:21551061); Rac2, Ras-related C3 botulinum toxin substrate 2 (Q05144; physiological direction left-to-right; by similarity); Eif5b, Eukaryotic translation initiation factor 5B (Q05D44; physiological direction left-to-right; by similarity); Rasl12, Ras-like protein family member 12 (Q08AT1; by similarity); Gm12250, Interferon-gamma-inducible GTPase 10 (Q0GUM3; physiological direction left-to-right; experimental; PMID:23785284, PMID:33469160); Rab42, Ras-related protein Rab-42 (Q0PD08; physiological direction left-to-right; by similarity); Gspt2, Eukaryotic peptide chain release factor GTP-binding subunit ERF3B (Q149F3; physiological direction left-to-right; by similarity); Tgtp2, T-cell-specific guanine nucleotide triphosphate-binding protein 2 (Q3T9E4; experimental; PMID:9725230); Entpd7, Ectonucleoside triphosphate diphosphohydrolase 7 (Q3TCT4; by similarity); Gtpbp6, GTP-binding protein 6 (Q3U6U5; physiological direction left-to-right; by similarity); Lsg1, Large subunit GTPase 1 homolog (Q3UM18; by similarity); Cracr2a, EF-hand calcium-binding domain-containing protein 4B (Q3UP38; physiological direction left-to-right; by similarity); Tubal3, Tubulin alpha chain-like 3 (Q3UX10; physiological direction left-to-right; by similarity); Rab26, Ras-related protein Rab-26 (Q504M8; physiological direction left-to-right; by similarity); Diras2, GTP-binding protein Di-Ras2 (Q5PR73; by similarity); Rasef, Ras and EF-hand domain-containing protein (Q5RI75; physiological direction left-to-right; by similarity); Lrrk2, Leucine-rich repeat serine/threonine-protein kinase 2 (Q5S006; by similarity); Rasl10b, Ras-like protein family member 10B (Q5SSG5; by similarity); Rabl6, Rab-like protein 6 (Q5U3K5; physiological direction left-to-right; by similarity); Irgm1, Immunity-related GTPase family M protein 1 (Q60766; physiological direction left-to-right; experimental; PMID:19620982); Gbp3, Guanylate-binding protein 3 (Q61107; experimental; PMID:9659399); Hras, GTPase HRas (Q61411; by similarity); Rasl2-9, GTP-binding nuclear protein Ran, testis-specific isoform (Q61820; physiological direction left-to-right; by similarity); Rhoc, Rho-related GTP-binding protein RhoC (Q62159; physiological direction left-to-right; by similarity); Tgtp1, T-cell-specific guanine nucleotide triphosphate-binding protein 1 (Q62293; experimental; PMID:9725230); Rab34, Ras-related protein Rab-34 (Q64008; physiological direction left-to-right; by similarity); Hbs1l, HBS1-like protein (Q69ZS7; physiological direction left-to-right; by similarity); Rasl11a, Ras-like protein family member 11A (Q6IMB1; by similarity); Rragb, Ras-related GTP-binding protein B (Q6NTA4; physiological direction left-to-right; by similarity); Atl2, Atlastin-2 (Q6PA06; physiological direction left-to-right; by similarity); Rab35, Ras-related protein Rab-35 (Q6PHN9; physiological direction left-to-right; experimental; PMID:22762500); Gnas, Guanine nucleotide-binding protein G(s) subunit alpha isoforms XLas (Q6R0H7; physiological direction left-to-right; experimental; PMID:12145344); Eras, GTPase ERas (Q7TN89; by similarity); Tppp, Tubulin polymerization-promoting protein (Q7TQD2; physiological direction left-to-right; by similarity); Rragd, Ras-related GTP-binding protein D (Q7TT45; physiological direction left-to-right; by similarity); Mfn2, Mitofusin-2 (Q80U63; physiological direction left-to-right; by similarity); Rraga, Ras-related GTP-binding protein A (Q80X95; physiological direction left-to-right; by similarity); Rap2a, Ras-related protein Rap-2a (Q80ZJ1; by similarity); Mfn1, Mitofusin-1 (Q811U4; by similarity); Tufm, Elongation factor Tu, mitochondrial (Q8BFR5; physiological direction left-to-right; by similarity); Rhot1, Mitochondrial Rho GTPase 1 (Q8BG51; physiological direction left-to-right; by similarity); Atl1, Atlastin-1 (Q8BH66; physiological direction left-to-right; by similarity); Rab39b, Ras-related protein Rab-39B (Q8BHC1; physiological direction left-to-right; by similarity); Rab39a, Ras-related protein Rab-39A (Q8BHD0; physiological direction left-to-right; by similarity); Rab9b, Ras-related protein Rab-9B (Q8BHH2; physiological direction left-to-right; by similarity); Rnd1, Rho-related GTP-binding protein Rho6 (Q8BLR7; physiological direction left-to-right; by similarity); Rap2c, Ras-related protein Rap-2c (Q8BU31; by similarity); Rhof, Rho-related GTP-binding protein RhoF (Q8BYP3; physiological direction left-to-right; by similarity); Dnm3, Dynamin-3 (Q8BZ98; physiological direction left-to-right; by similarity); Efl1, Elongation factor-like GTPase 1 (Q8C0D5; physiological direction left-to-right; by similarity); Irgc, Interferon-inducible GTPase 5 (Q8C262; physiological direction left-to-right; by similarity); Guf1, Translation factor Guf1, mitochondrial (Q8C3X4; by sequence model); Mmaa, Methylmalonic aciduria type A homolog, mitochondrial (Q8C7H1; by similarity); Rab36, Ras-related protein Rab-36 (Q8CAM5; physiological direction left-to-right; by similarity); Rab44, Ras-related protein Rab-44 (Q8CB87; physiological direction left-to-right; by similarity); Gbp5, Guanylate-binding protein 5 (Q8CFB4; physiological direction left-to-right; by similarity); Rab43, Ras-related protein Rab-43 (Q8CG50; physiological direction left-to-right; by similarity); Gnal, Guanine nucleotide-binding protein G(olf) subunit alpha (Q8CGK7; physiological direction left-to-right; experimental; PMID:21467038); Rhot2, Mitochondrial Rho GTPase 2 (Q8JZN7; physiological direction left-to-right; by similarity); Gfm1, Elongation factor G, mitochondrial (Q8K0D5; physiological direction left-to-right; by similarity); Dnm1l, Dynamin-1-like protein (Q8K1M6; experimental; PMID:24508339, PMID:29853636); Rab15, Ras-related protein Rab-15 (Q8K386; physiological direction left-to-right; by similarity); Rasl10a, Ras-like protein family member 10A (Q8K5A4; by similarity); Rab38, Ras-related protein Rab-38 (Q8QZZ8; physiological direction left-to-right; by similarity); Gspt1, Eukaryotic peptide chain release factor GTP-binding subunit ERF3A (Q8R050; physiological direction left-to-right; by similarity); Gfm2, Ribosome-releasing factor 2, mitochondrial (Q8R2Q4; physiological direction left-to-right; by sequence model); Rerg, Ras-related and estrogen-regulated growth inhibitor (Q8R367; by similarity); Rhoq, Rho-related GTP-binding protein RhoQ (Q8R527; physiological direction left-to-right; by similarity); Gpn1, GPN-loop GTPase 1 (Q8VCE2; physiological direction left-to-right; by similarity); Rhov, Rho-related GTP-binding protein RhoV (Q8VDU1; physiological direction left-to-right; by similarity); Zng1, Zinc-regulated GTPase metalloprotein activator 1 (Q8VEH6; physiological direction left-to-right; experimental; PMID:35584702); Gpn2, GPN-loop GTPase 2 (Q8VEJ1; physiological direction left-to-right; by similarity); Rab40b, Ras-related protein Rab-40B (Q8VHP8; physiological direction left-to-right; by similarity); Rab40c, Ras-related protein Rab-40C (Q8VHQ4; physiological direction left-to-right; by similarity); Rab14, Ras-related protein Rab-14 (Q91V41; physiological direction left-to-right; by similarity); Rhobtb2, Rho-related BTB domain-containing protein 2 (Q91V93; physiological direction left-to-right; by similarity); Atl3, Atlastin-3 (Q91YH5; physiological direction left-to-right; by similarity); Rab29, Ras-related protein Rab-29 (Q91YQ1; physiological direction left-to-right; by similarity); Gbp7, Guanylate-binding protein 7 (Q91Z40; physiological direction left-to-right; experimental; PMID:21551061, PMID:31689351); Rab4b, Ras-related protein Rab-4B (Q91ZR1; physiological direction left-to-right; by similarity); Rab31, Ras-related protein Rab-31 (Q921E2; physiological direction left-to-right; by similarity); Rheb, GTP-binding protein Rheb (Q921J2; physiological direction left-to-right; by similarity); Rasl11b, Ras-like protein family member 11B (Q922H7; by similarity); Gtpbp3, 5-taurinomethyluridine-[tRNA] synthase subunit GTPB3, mitochondrial (Q923K4; physiological direction left-to-right; by similarity); Rab30, Ras-related protein Rab-30 (Q923S9; physiological direction left-to-right; by similarity); Rap1b, Ras-related protein Rap-1b (Q99JI6; by similarity); Rragc, Ras-related GTP-binding protein C (Q99K70; physiological direction left-to-right; by similarity); Rab28, Ras-related protein Rab-28 (Q99KL7; physiological direction left-to-right; by similarity); Rab27b, Ras-related protein Rab-27B (Q99P58; physiological direction left-to-right; by similarity); Ntpcr, Cancer-related nucleoside-triphosphatase homolog (Q9CQA9; physiological direction left-to-right; by similarity); Sar1b, Small COPII coat GTPase SAR1B (Q9CQC9; physiological direction left-to-right; by similarity); Rab5a, Ras-related protein Rab-5A (Q9CQD1; physiological direction left-to-right; by similarity); Arl8b, ADP-ribosylation factor-like protein 8B (Q9CQW2; physiological direction left-to-right; by similarity); Gtpbp8, GTP-binding protein 8 (Q9CY28; physiological direction left-to-right; by similarity); Rab32, Ras-related protein Rab-32 (Q9CZE3; physiological direction left-to-right; by similarity); Rab3b, Ras-related protein Rab-3B (Q9CZT8; physiological direction left-to-right; by similarity); Arl2, ADP-ribosylation factor-like protein 2 (Q9D0J4; physiological direction left-to-right; by similarity); Rab1b, Ras-related protein Rab-1B (Q9D1G1; physiological direction left-to-right; by similarity); Rhoh, Rho-related GTP-binding protein RhoH (Q9D3G9; physiological direction left-to-right; by similarity); Gpn3, GPN-loop GTPase 3 (Q9D3W4; physiological direction left-to-right; by similarity); Rabl3, Rab-like protein 3 (Q9D4V7; physiological direction left-to-right; curator inference; PMID:32220963); Rhebl1, GTPase RhebL1 (Q9D8T3; physiological direction left-to-right; by similarity); Rhobtb1, Rho-related BTB domain-containing protein 1 (Q9DAK3; physiological direction left-to-right; by similarity); Igtp, Immunity-related GTPase family M protein 3 (Q9DCE9; physiological direction left-to-right; experimental; PMID:8702776, PMID:9099712); Rab13, Ras-related protein Rab-13 (Q9DD03; physiological direction left-to-right; curator inference; PMID:21543326); Rhou, Rho-related GTP-binding protein RhoU (Q9EQT3; physiological direction left-to-right; by similarity); Rhoj, Rho-related GTP-binding protein RhoJ (Q9ER71; physiological direction left-to-right; by similarity); Dap3, Small ribosomal subunit protein mS29 (Q9ER88; by similarity); Rab27a, Ras-related protein Rab-27A (Q9ERI2; physiological direction left-to-right; by similarity); Eefsec, Selenocysteine-specific elongation factor (Q9JHW4; physiological direction left-to-right; experimental; PMID:22992746); Ralb, Ras-related protein Ral-B (Q9JIW9; curator inference); Tuba8, Tubulin alpha-8 chain (Q9JJZ2; physiological direction left-to-right; by similarity); Rab37, Ras-related protein Rab-37 (Q9JKM7; physiological direction left-to-right; by similarity); Rhoa, Transforming protein RhoA (Q9QUI0; physiological direction left-to-right; experimental; PMID:24352656); Drg2, Developmentally-regulated GTP-binding protein 2 (Q9QXB9; by similarity); Rnd2, Rho-related GTP-binding protein RhoN (Q9QYM5; physiological direction left-to-right; by similarity); Iigp1, Interferon-inducible GTPase 1 (Q9QZ85; physiological direction left-to-right; experimental; PMID:12732635, PMID:21203588, PMID:24390541, PMID:25118287); Rab9a, Ras-related protein Rab-9A (Q9R0M6; physiological direction left-to-right; by similarity); Rab25, Ras-related protein Rab-25 (Q9WTL2; physiological direction left-to-right; by similarity); Arl3, ADP-ribosylation factor-like protein 3 (Q9WUL7; physiological direction left-to-right; experimental; PMID:18376416); Gbp2, Guanylate-binding protein 2 (Q9Z0E6; by similarity); Eif2s3x, Eukaryotic translation initiation factor 2 subunit 3, X-linked (Q9Z0N1; by similarity); Eif2s3y, Eukaryotic translation initiation factor 2 subunit 3, Y-linked (Q9Z0N2; by similarity)
- Mycobacterium tuberculosis (strain ATCC 25618 / H37Rv): phoH2, Protein PhoH2 (O53443; experimental; PMID:38386260); ffh, Signal recognition particle protein (P9WGD7; experimental; PMID:22534010, PMID:29361248); ftsY, Signal recognition particle receptor FtsY (P9WGD9; experimental; PMID:29361248, PMID:33412199); lepA, Elongation factor 4 (P9WK97; by sequence model); tuf, Elongation factor Tu (P9WNN1; physiological direction left-to-right; by sequence model); Rv0106, Zinc chaperone Rv0106 (P9WPI5; physiological direction left-to-right; by similarity)
- Neisseria gonorrhoeae: ftsY, Signal recognition particle receptor FtsY (P14929; experimental; PMID:7592800); tuf, Elongation factor Tu (P48864; physiological direction left-to-right; by sequence model)
- Nostoc punctiforme (strain ATCC 29133 / PCC 73102): Npun_R6513, Bacterial dynamin-like protein (B2IZD3; experimental; PMID:17122778); lepA, Elongation factor 4 (B2J0M4; by sequence model); tuf, Elongation factor Tu (B2J5B1; physiological direction left-to-right; by sequence model)
- Oryctolagus cuniculus (Rabbit): RAB7A, Ras-related protein Rab-7a (O97572; physiological direction left-to-right; by similarity); RAB25, Ras-related protein Rab-25 (P46629; physiological direction left-to-right; experimental; PMID:9880326); EEF2, Elongation factor 2 (P55823; physiological direction left-to-right; curator inference; PMID:30517857); RAB11A, Ras-related protein Rab-11A (P62493; physiological direction left-to-right; experimental; PMID:9880326); EEF1A1, Elongation factor 1-alpha 1 (P68105; physiological direction left-to-right; by similarity); RAB2A, Ras-related protein Rab-2A (Q01971; physiological direction left-to-right; by similarity); MMAA, Methylmalonic aciduria type A homolog, mitochondrial (Q5MFW3; by similarity); EEF1A2, Elongation factor 1-alpha 2 (Q71V39; physiological direction left-to-right; experimental; PMID:25326326, PMID:9518480)
- Plasmodium falciparum (isolate 3D7): tufA, Elongation factor Tu, apicoplast (Q25820; physiological direction left-to-right; by sequence model); RAB5b, Ras-related protein Rab-5B (Q76NM7; by similarity); ARF1, ADP-ribosylation factor 1 (Q7KQL3; experimental; PMID:32144363); PFI0570w, Translation factor GUF1 homolog, mitochondrial (Q8I335); DYN2, Dynamin-related protein Dyn2 (Q8IJ32; experimental; PMID:17533148)
- Pseudomonas phage 201phi2-1 (Pseudomonas chlororaphis phage 201phi2-1): 201phi2-1p059, Phage tubulin-like protein (B3FK34; experimental; PMID:22726436)
- Pyrococcus abyssi (strain GE5 / Orsay): PYRAB14380, GPN-loop GTPase PAB0955 (Q9UYR9; physiological direction left-to-right; experimental; PMID:17468740); tuf, Elongation factor 1-alpha (Q9V0V7; physiological direction left-to-right; by sequence model); srp54, Signal recognition particle 54 kDa protein (Q9V1E8; by sequence model); eif2g, Translation initiation factor 2 subunit gamma (Q9V1G0; by sequence model)
- Rattus norvegicus (Rat): Rhot1, Mitochondrial Rho GTPase (A1L1L6; physiological direction left-to-right; by similarity); Eif5b, Eukaryotic translation initiation factor 5B (B2GUV7; physiological direction left-to-right; by similarity); Eif2s3y, Eukaryotic translation initiation factor 2 subunit 3, Y-linked (C9WPN6; by similarity); Gtpbp1, GTP-binding protein 1 (D2XV59; physiological direction left-to-right; by similarity); Rras, Ras-related protein R-Ras (D3Z8L7; physiological direction left-to-right; by similarity); Tppp, Tubulin polymerization-promoting protein (D3ZQL7; physiological direction left-to-right; by similarity); Gpn2, GPN-loop GTPase 2 (D4A7C0; physiological direction left-to-right; by similarity); Rab5a, Ras-related protein Rab-5A (M0RC99; physiological direction left-to-right; by similarity); Arl2, ADP-ribosylation factor-like protein 2 (O08697; physiological direction left-to-right; by similarity); Dnm1l, Dynamin-1-like protein (O35303; by similarity); Rab11b, Ras-related protein Rab-11B (O35509; physiological direction left-to-right; by similarity); Entpd2, Ectonucleoside triphosphate diphosphohydrolase 2 (O35795; physiological direction left-to-right; experimental; PMID:10231370, PMID:15362980, PMID:23830739); Gnai2, Guanine nucleotide-binding protein G(i) subunit alpha-2 (P04897; physiological direction left-to-right; by similarity); Eef2, Elongation factor 2 (P05197; physiological direction left-to-right; by similarity); Rab2a, Ras-related protein Rab-2A (P05712; physiological direction left-to-right; by similarity); Rab4a, Ras-related protein Rab-4A (P05714; physiological direction left-to-right; by similarity); Kras, GTPase KRas (P08644; by similarity); Rab7a, Ras-related protein Rab-7a (P09527; physiological direction left-to-right; by similarity); Rab1b, Ras-related protein Rab-1B (P10536; physiological direction left-to-right; by similarity); Gnai1, Guanine nucleotide-binding protein G(i) subunit alpha-1 (P10824; physiological direction left-to-right; by similarity); Hras, GTPase HRas (P20171; by similarity); Dnm1, Dynamin-1 (P21575; physiological direction left-to-right; experimental; PMID:16141317); Rab27a, Ras-related protein Rab-27A (P23640; physiological direction left-to-right; by similarity); Rab8a, Ras-related protein Rab-8A (P35280; physiological direction left-to-right; by similarity); Rab10, Ras-related protein Rab-10 (P35281; physiological direction left-to-right; by similarity); Rab12, Ras-related protein Rab-12 (P35284; physiological direction left-to-right; by similarity); Rab13, Ras-related protein Rab-13 (P35286; physiological direction left-to-right; by similarity); Rab15, Ras-related protein Rab-15 (P35289; physiological direction left-to-right; by similarity); Ralb, Ras-related protein Ral-B (P36860; curator inference); Arl3, ADP-ribosylation factor-like protein 3 (P37996; physiological direction left-to-right; by similarity); Gnal, Guanine nucleotide-binding protein G(olf) subunit alpha (P38406; physiological direction left-to-right; by similarity); Dnm2, Dynamin-2 (P39052; physiological direction left-to-right; experimental; PMID:19605363, PMID:35620056); Rab4b, Ras-related protein Rab-4B (P51146; physiological direction left-to-right; by similarity); Rab26, Ras-related protein Rab-26 (P51156; physiological direction left-to-right; by similarity); Rab28, Ras-related protein Rab-28 (P51158; physiological direction left-to-right; by similarity); Gnao1, Guanine nucleotide-binding protein G(o) subunit alpha (P59215; physiological direction left-to-right; by similarity); Rab14, Ras-related protein Rab-14 (P61107; physiological direction left-to-right; by similarity); Rap2b, Ras-related protein Rap-2b (P61227; by similarity); Rhoa, Transforming protein RhoA (P61589; physiological direction left-to-right; by similarity); Arf6, ADP-ribosylation factor 6 (P62332; physiological direction left-to-right; by similarity); Rab11a, Ras-related protein Rab-11A (P62494; physiological direction left-to-right; by similarity); Eef1a1, Elongation factor 1-alpha 1 (P62630; physiological direction left-to-right; by similarity); Eef1a2, Elongation factor 1-alpha 2 (P62632; physiological direction left-to-right; by similarity); Rhob, Rho-related GTP-binding protein RhoB (P62747; physiological direction left-to-right; by similarity); Rab3c, Ras-related protein Rab-3C (P62824; physiological direction left-to-right; by similarity); Ran, GTP-binding nuclear protein Ran (P62828; physiological direction left-to-right; by similarity); Rap1a, Ras-related protein Rap-1A (P62836; by similarity); Rab3a, Ras-related protein Rab-3A (P63012; physiological direction left-to-right; by similarity); Gnas, Guanine nucleotide-binding protein G(s) subunit alpha isoforms short (P63095; physiological direction left-to-right; by similarity); Rala, Ras-related protein Ral-A (P63322; physiological direction left-to-right; by similarity); Tuba1a, Tubulin alpha-1A chain (P68370; physiological direction left-to-right; by similarity); Rab8b, Ras-related protein Rab-8B (P70550; physiological direction left-to-right; by similarity); Eif2s3, Eukaryotic translation initiation factor 2 subunit 3, X-linked (P81795; by similarity); Gnaq, Guanine nucleotide-binding protein G(q) subunit alpha (P82471; physiological direction left-to-right; by similarity); Arf1, ADP-ribosylation factor 1 (P84079; by similarity); Tufm, Elongation factor Tu, mitochondrial (P85834; physiological direction left-to-right; by similarity); Mras, Ras-related protein M-Ras (P97538); Entpd1, Ectonucleoside triphosphate diphosphohydrolase 1 (P97687; physiological direction left-to-right; experimental; PMID:22100451); Nras, GTPase NRas (Q04970; by similarity); Gfm1, Elongation factor G, mitochondrial (Q07803; physiological direction left-to-right; by similarity); Dnm3, Dynamin-3 (Q08877; physiological direction left-to-right; by similarity); Atl3, Atlastin-3 (Q0ZHH6; physiological direction left-to-right; by similarity); Opa1, Dynamin-like GTPase OPA1, mitochondrial (Q2TA68; by similarity); Rab43, Ras-related protein Rab-43 (Q53B90; physiological direction left-to-right; by similarity); Gfm2, Ribosome-releasing factor 2, mitochondrial (Q5BJP6; physiological direction left-to-right; by sequence model); Rit2, GTP-binding protein Rit2 (Q5BJQ5; by similarity); Lsg1, Large subunit GTPase 1 homolog (Q5BJT6; by similarity); Gtpbp8, GTP-binding protein 8 (Q5BK22; physiological direction left-to-right; by similarity); Rab18, Ras-related protein Rab-18 (Q5EB77; physiological direction left-to-right; by similarity); Sar1b, Small COPII coat GTPase SAR1B (Q5HZY2; physiological direction left-to-right; by similarity); Rab19, Ras-related protein Rab-19 (Q5M7U5; physiological direction left-to-right; by similarity); Gtpbp3, 5-taurinomethyluridine-[tRNA] synthase subunit GTPB3, mitochondrial (Q5PQQ1; physiological direction left-to-right; by similarity); Rab34, Ras-related protein Rab-34 (Q5U1Y1; physiological direction left-to-right; by similarity); Rab35, Ras-related protein Rab-35 (Q5U316; physiological direction left-to-right; by similarity); Tuba4a, Tubulin alpha-4A chain (Q5XIF6; physiological direction left-to-right; by similarity); Rap1b, Ras-related protein Rap-1b (Q62636; by similarity); Rheb, GTP-binding protein Rheb (Q62639; physiological direction left-to-right; by similarity); Rab29, Ras-related protein Rab-29 (Q63481; physiological direction left-to-right; by similarity); Rraga, Ras-related GTP-binding protein A (Q63486; physiological direction left-to-right; by similarity); RragB, Ras-related GTP-binding protein B (Q63487; physiological direction left-to-right; by similarity); Gbp2, Guanylate-binding protein 2 (Q63663; by similarity); Rab3b, Ras-related protein Rab-3B (Q63941; physiological direction left-to-right; by similarity); Rab3d, GTP-binding protein Rab-3D (Q63942; physiological direction left-to-right; by similarity); Arl8b, ADP-ribosylation factor-like protein 8B (Q66HA6; physiological direction left-to-right; by similarity); Tuba3a, Tubulin alpha-3 chain (Q68FR8; physiological direction left-to-right; by similarity); Hbs1l, HBS1-like protein (Q6AXM7; physiological direction left-to-right; by similarity); Rab21, Ras-related protein Rab-21 (Q6AXT5; physiological direction left-to-right; by similarity); Tuba8, Tubulin alpha-8 chain (Q6AY56; physiological direction left-to-right; by similarity); Srp54, Signal recognition particle subunit SRP54 (Q6AYB5; physiological direction left-to-right; by similarity); Irgm, Immunity-related GTPase family M protein (Q6AYC2; physiological direction left-to-right; by similarity); Irgc, Interferon-inducible GTPase 5 (Q6AYF9; physiological direction left-to-right; by similarity); Tuba1c, Tubulin alpha-1C chain (Q6AYZ1; physiological direction left-to-right; by similarity); Rab31, Ras-related protein Rab-31 (Q6GQP4; physiological direction left-to-right; by similarity); Rasl11a, Ras-like protein family member 11A (Q6IMA3; by similarity); Rasl11b, Ras-like protein family member 11B (Q6IMA7; by similarity); Rab1A, Ras-related protein Rab-1A (Q6NYB7; physiological direction left-to-right; by similarity); Tuba1b, Tubulin alpha-1B chain (Q6P9V9; physiological direction left-to-right; by similarity); Atl1, Atlastin-1 (Q6PST4; physiological direction left-to-right; experimental; PMID:16537571); Gpn3, GPN-loop GTPase 3 (Q6R518; physiological direction left-to-right; by similarity); Rac1, Ras-related C3 botulinum toxin substrate 1 (Q6RUV5; physiological direction left-to-right; experimental; PMID:25498153); Rnd3, Rho-related GTP-binding protein RhoE (Q6SA80; physiological direction left-to-right; by similarity); Rhebl1, GTPase RhebL1 (Q7TNZ5; physiological direction left-to-right; by similarity); Rhot2, Mitochondrial Rho GTPase 2 (Q7TSA0; physiological direction left-to-right; by similarity); Cdc42, Cell division control protein 42 homolog (Q8CFN2; physiological direction left-to-right; experimental; PMID:25498153); Rasl2-9, GTP-binding nuclear protein Ran, testis-specific isoform (Q8K586; physiological direction left-to-right; by similarity); Mfn1, Mitofusin-1 (Q8R4Z9; by similarity); Mfn2, Mitofusin-2 (Q8R500; physiological direction left-to-right; by similarity); Zng1, Zinc-regulated GTPase metalloprotein activator 1 (Q99MB4; physiological direction left-to-right; by similarity); Rab27b, Ras-related protein Rab-27B (Q99P74; physiological direction left-to-right; by similarity); Rab9a, Ras-related protein Rab-9A (Q99P75; physiological direction left-to-right; by similarity); Gna11, Guanine nucleotide-binding protein subunit alpha-11 (Q9JID2; physiological direction left-to-right; by similarity); Rhoq, Rho-related GTP-binding protein RhoQ (Q9JJL4; physiological direction left-to-right; by similarity); Rab6a, Ras-related protein Rab-6A (Q9WVB1; physiological direction left-to-right; by similarity); Rhov, Rho-related GTP-binding protein RhoV (Q9Z1Y0; physiological direction left-to-right; by similarity)
- Saccharolobus solfataricus (strain ATCC 35092 / DSM 1617 / JCM 11322 / P2) (Sulfolobus solfataricus): tuf, Elongation factor 1-alpha (P35021; physiological direction left-to-right; by sequence model); srp54, Signal recognition particle 54 kDa protein (Q97ZE7; by sequence model); eif2g, Translation initiation factor 2 subunit gamma (Q980A5; experimental; PMID:25690901)
- Saccharomyces cerevisiae (strain ATCC 204508 / S288c) (Baker's yeast): RAS1, Ras-like protein 1 (P01119; by similarity); RAS2, Ras-like protein 2 (P01120; by similarity); TUF1, Elongation factor Tu, mitochondrial (P02992; physiological direction left-to-right; experimental; PMID:3301847); SUP35, Eukaryotic peptide chain release factor GTP-binding subunit (P05453; physiological direction left-to-right; experimental; PMID:34413231); RHO1, GTP-binding protein RHO1 (P06780; physiological direction left-to-right; curator inference; PMID:40021629); RHO2, GTP-binding protein RHO2 (P06781; physiological direction left-to-right; by similarity); TUB1, Tubulin alpha-1 chain (P09733; physiological direction left-to-right; by similarity); TUB3, Tubulin alpha-3 chain (P09734; physiological direction left-to-right; by similarity); ARF1, ADP-ribosylation factor 1 (P11076; by similarity); RSR1, Ras-related protein RSR1 (P13856; experimental; PMID:1910037); CDC42, Cell division control protein 42 (P19073; physiological direction left-to-right; by similarity); SRP54, Signal recognition particle subunit SRP54 (P20424; physiological direction left-to-right; by similarity); SAR1, Small COPII coat GTPase SAR1 (P20606; physiological direction left-to-right; experimental; PMID:8419365, PMID:9756629); RHB1, GTP-binding protein RHB1 (P25378; physiological direction left-to-right; by similarity); MGM1, Dynamin-like GTPase MGM1, mitochondrial (P32266; experimental; PMID:19236101, PMID:19752025, PMID:32041880); EFT1, Elongation factor 2 (P32324; physiological direction left-to-right; experimental; PMID:16950777, PMID:29069440); GCD11, Eukaryotic translation initiation factor 2 subunit gamma (P32481; experimental; PMID:3888990); HBS1, Elongation factor 1 alpha-like protein (P32769; physiological direction left-to-right; experimental; PMID:20947765); FZO1, Mitofusin FZO1 (P38297; experimental; PMID:19812251); FUN12, Eukaryotic translation initiation factor 5B (P39730; experimental; PMID:12507428, PMID:18976658); GUF1, Translation factor GUF1, mitochondrial (P46943; experimental; PMID:16415861); NPA3, GPN-loop GTPase 1 (P47122; physiological direction left-to-right; experimental; PMID:26711263, PMID:21844196); GTR2, GTP-binding protein GTR2 (P53290; physiological direction left-to-right; by similarity); ZNG1, Zinc-regulated GTPase metalloprotein activator 1 (P53729; physiological direction left-to-right; experimental; PMID:35584675); RHO5, GTP-binding protein RHO5 (P53879; physiological direction left-to-right; by similarity); RIA1, Ribosome assembly protein 1 (P53893; experimental; PMID:11779510); DNM1, Dynamin-related protein DNM1 (P54861); RHO3, GTP-binding protein RHO3 (Q00245; physiological direction left-to-right; by similarity); RHO4, GTP-binding protein RHO4 (Q00246; physiological direction left-to-right; by similarity); GTR1, GTP-binding protein GTR1 (Q00582; physiological direction left-to-right; by similarity); GPN3, GPN-loop GTPase 3 (Q06543; physiological direction left-to-right; by similarity); GPN2, GPN-loop GTPase 2 (Q08726; physiological direction left-to-right; by similarity); BMS1, Ribosome biogenesis protein BMS1 (Q08965; physiological direction left-to-right; experimental; PMID:16307926, PMID:16376378)
